Reaction: NADH + H+ + 6-tert-Butyl-2,3-epoxy-5-cyclohexene-1,4-dione <-> NAD+ + 6-tert-Butyl-2,3-epoxy-4-hydroxy-5-cyclohexene-1-one (SABIO-RK)
MetaNetX Reaction: MNXR130966

Rattus norvegicus: 3(or 17)beta-hydroxysteroid dehydrogenase (EC 1.1.1.51), Akr1c12 (Q2MHD9). Source: Molecular cloning of a novel type of rat cytoplasmic 17beta-hydroxysteroid dehydrogenase distinct from the type 5 isozyme (PMID 16788056).
  H+ + 6-tert-Butyl-2,3-epoxy-5-cyclohexene-1,4-dione + NADH => 6-tert-Butyl-2,3-epoxy-4-hydroxy-5-cyclohexene-1-one + NAD+; tissue liver; rate law Michaelis-Menten; recombinant; pH 7.4, 25 °C; kcat 1.25 s^-1, concentration(NADH) 0.0001 M, Km(6-tert-Butyl-2,3-epoxy-5-cyclohexene-1,4-dione) 0.00018 M, kcat/Km(6-tert-Butyl-2,3-epoxy-5-cyclohexene-1,4-dione) 7000 M^-1 s^-1
  6-tert-Butyl-2,3-epoxy-5-cyclohexene-1,4-dione + H+ + NADH => NAD+ + 6-tert-Butyl-2,3-epoxy-4-hydroxy-5-cyclohexene-1-one; tissue liver; inhibited by Quercetin; concentration(NADH) 0.0001 M, concentration(6-tert-Butyl-2,3-epoxy-5-cyclohexene-1,4-dione) 0.001 M, IC50(Quercetin) 6.1e-06 M
  NADH + 6-tert-Butyl-2,3-epoxy-5-cyclohexene-1,4-dione + H+ => 6-tert-Butyl-2,3-epoxy-4-hydroxy-5-cyclohexene-1-one + NAD+; tissue liver; inhibited by Genistein; IC50(Genistein) 2.6e-05 M, concentration(NADH) 0.0001 M, concentration(6-tert-Butyl-2,3-epoxy-5-cyclohexene-1,4-dione) 0.001 M
  6-tert-Butyl-2,3-epoxy-5-cyclohexene-1,4-dione + H+ + NADH => NAD+ + 6-tert-Butyl-2,3-epoxy-4-hydroxy-5-cyclohexene-1-one; tissue liver; inhibited by Dicumarol; concentration(6-tert-Butyl-2,3-epoxy-5-cyclohexene-1,4-dione) 0.001 M, concentration(NADH) 0.0001 M, IC50(Dicumarol) 3.8e-05 M
  NADH + 6-tert-Butyl-2,3-epoxy-5-cyclohexene-1,4-dione + H+ => 6-tert-Butyl-2,3-epoxy-4-hydroxy-5-cyclohexene-1-one + NAD+; tissue liver; inhibited by Diethylstilbestrol; IC50(Diethylstilbestrol) 1.7e-06 M, concentration(6-tert-Butyl-2,3-epoxy-5-cyclohexene-1,4-dione) 0.001 M, concentration(NADH) 0.0001 M
  6-tert-Butyl-2,3-epoxy-5-cyclohexene-1,4-dione + NADH + H+ => 6-tert-Butyl-2,3-epoxy-4-hydroxy-5-cyclohexene-1-one + NAD+; tissue liver; inhibited by Hexestrol; concentration(6-tert-Butyl-2,3-epoxy-5-cyclohexene-1,4-dione) 0.001 M, concentration(NADH) 0.0001 M, IC50(Hexestrol) 8e-07 M
  NADH + 6-tert-Butyl-2,3-epoxy-5-cyclohexene-1,4-dione + H+ => NAD+ + 6-tert-Butyl-2,3-epoxy-4-hydroxy-5-cyclohexene-1-one; tissue liver; inhibited by Zearalenone; concentration(NADH) 0.0001 M, concentration(6-tert-Butyl-2,3-epoxy-5-cyclohexene-1,4-dione) 0.001 M, IC50(Zearalenone) 7.5e-06 M